Epinephrine (part 1 of 2)
Rattus norvegicus, Comparative Toxicogenomics Database, MeSH D004837

Epinephrine results in increased expression of protein:
- Aco2, Actn1, Atp5f1a, C1qbp, Cycs, Fh, Hspa8, Phb1, Sod1, Sod2, Suclg2, Vdac1 (PMID 19464573)
- Casp3 (PMID 29233027)
- Ccnd1 (PMID 17680988)
- Ntf3 (PMID 19854260)

Epinephrine results in decreased expression of protein:
- Ak2, Des, Hspb6, Idh2, Ppp2r1a, Prdx6 (PMID 19464573)
- Adipoq (PMID 29233027)

Epinephrine results in increased expression of mRNA:
- Ccnd1 (PMID 26964897)
- Nos2 (PMID 16925470)
- Ntf3 (PMID 19854260)
- Phgdh (PMID 12423672)
- Ppargc1a (PMID 22496244)

Epinephrine results in increased activity of protein:
- Adra2a (PMID 17341653)
- Adrb2 (PMID 11164953)
- Aoc1 (PMID 2860926)
- Casp3 (PMID 19135123)

Epinephrine results in increased phosphorylation of protein:
- Creb1, Mapk1, Mapk3 (PMID 17680988)
- Ctnnb1 (PMID 26964897)

Epinephrine affects the expression of protein:
- Fabp3, Myl2 (PMID 19464573)

Epinephrine affects the localization of protein:
- Hsf1 (PMID 19135123)
- Lipe (PMID 11160373)

Epinephrine results in decreased expression of mRNA:
- Il6, Tnf (PMID 12423672)

Epinephrine affects the activity of protein:
- Mapk1, Mapk3 (PMID 11093795)

Epinephrine deficiency results in increased activity of protein:
- Mapk1, Mapk3 (PMID 11093795)

Epinephrine affects the expression of mRNA:
- Nefh (PMID 22954530)

Epinephrine results in decreased secretion of protein:
- Tnf (PMID 12423672)

Interactions in context:
- ABCC1 protein results in increased export of Epinephrine metabolite (PMID 19053318)
- [Epinephrine co-treated with [verlukast results in decreased activity of ABCC1 protein]] results in increased abundance of Glutathione Disulfide (PMID 19053318)
- [verlukast results in decreased activity of ABCC1 protein] which promotes the reaction and affects the abundance of Epinephrine metabolite (PMID 19053318)
- Sildenafil Citrate inhibits the reaction [Epinephrine results in decreased expression of ADIPOQ protein] (PMID 29233027)
- Tadalafil inhibits the reaction [Epinephrine results in decreased expression of ADIPOQ protein] (PMID 29233027)
- Epinephrine binds to and results in increased activity of ADRA1A protein (PMID 15672411)
- [Epinephrine binds to and results in increased activity of ADRA1A protein] which results in increased transport of Calcium (PMID 15672411)
- Epinephrine inhibits the reaction [Iodocyanopindolol binds to ADRB1 protein] (PMID 8096834)
- ADRB2 affects the susceptibility to Epinephrine (PMID 16026475)
- [Epinephrine results in increased activity of ADRB2 protein] which results in increased secretion of Histamine (PMID 11164953)
- Epinephrine binds to and results in increased activity of ADRB3 protein (PMID 7815362)
- [Epinephrine co-treated with Xanthine co-treated with XDH] results in decreased expression of AK2 protein (PMID 19464573)
- Cycloheximide inhibits the reaction [Epinephrine results in increased activity of AOC1 protein] (PMID 2860926)
- Dactinomycin inhibits the reaction [Epinephrine results in increased activity of AOC1 protein] (PMID 2860926)
- Timolol inhibits the reaction [Epinephrine results in increased activity of AOC1 protein] (PMID 2860926)
- [Epinephrine co-treated with Xanthine co-treated with XDH] results in increased expression of C1QBP protein (PMID 19464573)
- CALCA protein results in increased abundance of Epinephrine (PMID 8058111)
- Epinephrine promotes the reaction [[Xanthine co-treated with XDH protein] results in increased activity of CASP3 protein] (PMID 19135123)
- Sildenafil Citrate inhibits the reaction [Epinephrine results in increased expression of CASP3 protein] (PMID 29233027)
- Tadalafil inhibits the reaction [Epinephrine results in increased expression of CASP3 protein] (PMID 29233027)
- Vardenafil Dihydrochloride inhibits the reaction [Epinephrine results in increased expression of CASP3 protein] (PMID 29233027)
- 2-(2-amino-3-methoxyphenyl)-4H-1-benzopyran-4-one promotes the reaction [Epinephrine results in increased expression of CCND1 protein] (PMID 17680988)
- 2-methoxyidazoxan inhibits the reaction [Epinephrine results in increased expression of CCND1 protein] (PMID 17680988)
- N-(2-(4-bromocinnamylamino)ethyl)-5-isoquinolinesulfonamide inhibits the reaction [Epinephrine results in increased expression of CCND1 mRNA] (PMID 26964897)
- N-(2-(4-bromocinnamylamino)ethyl)-5-isoquinolinesulfonamide inhibits the reaction [Epinephrine results in increased expression of CCND1 protein] (PMID 17680988)
- Niclosamide inhibits the reaction [Epinephrine results in increased expression of CCND1 mRNA] (PMID 26964897)
- COMT protein results in increased methylation of Epinephrine (PMID 10064789)
- [COMT protein results in increased methylation of Epinephrine] which results in increased abundance of Metanephrine (PMID 10064789, 8821542)
- Tolcapone inhibits the reaction [[COMT protein results in increased methylation of Epinephrine] which results in increased abundance of Metanephrine] (PMID 8821542)
- 1-(6-((3-methoxyestra-1,3,5(10)-trien-17-yl)amino)hexyl)-1H-pyrrole-2,5-dione inhibits the reaction [Epinephrine results in increased phosphorylation of CREB1 protein] (PMID 17680988)
- Dietary Fats promotes the reaction [Epinephrine results in increased phosphorylation of CREB1 protein] (PMID 22496244)
- Epinephrine promotes the reaction [Dietary Fats results in increased phosphorylation of CREB1 protein] (PMID 22496244)
- Ketoconazole inhibits the reaction [Epinephrine results in increased phosphorylation of CREB1 protein] (PMID 17680988)
- N-(2-(4-bromocinnamylamino)ethyl)-5-isoquinolinesulfonamide inhibits the reaction [Epinephrine results in increased phosphorylation of CREB1 protein] (PMID 17680988)
- corticotropin releasing hormone (9-41) inhibits the reaction [CRH protein affects the abundance of Epinephrine] (PMID 1320258)
- CRH results in increased abundance of Epinephrine (PMID 1320258)
- N-(2-(4-bromocinnamylamino)ethyl)-5-isoquinolinesulfonamide inhibits the reaction [Epinephrine results in increased phosphorylation of CTNNB1 protein] (PMID 26964897)
- Niclosamide inhibits the reaction [Epinephrine results in increased phosphorylation of CTNNB1 protein] (PMID 26964897)
- [Epinephrine co-treated with Xanthine co-treated with XDH] results in increased expression of CYCS protein (PMID 19464573)
- [Epinephrine co-treated with Xanthine co-treated with XDH] results in decreased expression of DES protein (PMID 19464573)
- [Epinephrine co-treated with Xanthine co-treated with XDH] results in decreased expression of DLAT protein (PMID 19464573)
- [Epinephrine co-treated with Xanthine co-treated with XDH] results in decreased expression of ECHS1 protein (PMID 19464573)
- [Epinephrine co-treated with Xanthine co-treated with XDH] results in decreased expression of ETFB protein (PMID 19464573)
- [Epinephrine co-treated with Xanthine co-treated with XDH] results in decreased expression of FABP3 protein (PMID 19464573)
- [Epinephrine co-treated with Xanthine co-treated with XDH] results in decreased expression of HADH protein (PMID 19464573)
- Epinephrine promotes the reaction [[Xanthine co-treated with XDH protein] affects the localization of HSF1 protein] (PMID 19135123)
- [Epinephrine co-treated with Xanthine co-treated with XDH] results in decreased expression of HSP90AB1 protein (PMID 19464573)
- [Epinephrine co-treated with Xanthine co-treated with XDH] results in increased expression of HSPA5 protein (PMID 19464573)
- [Epinephrine co-treated with Xanthine co-treated with XDH] results in decreased expression of HSPA9 protein (PMID 19464573)
- [Epinephrine co-treated with Xanthine co-treated with XDH] results in decreased expression of HSPB6 protein (PMID 19464573)
- [Epinephrine co-treated with Xanthine co-treated with XDH] results in decreased expression of IDH2 protein (PMID 19464573)
- cilostamide inhibits the reaction [INS1 protein inhibits the reaction [Epinephrine results in increased transport of Fatty Acids, Nonesterified]] (PMID 15172182)
- Cytochalasin B inhibits the reaction [INS1 protein inhibits the reaction [Epinephrine results in increased transport of Fatty Acids, Nonesterified]] (PMID 15172182)
- hydroxy-2-naphthalenyl-methyl phosphonic acid trisacetoxymethylester inhibits the reaction [INS1 protein inhibits the reaction [Epinephrine results in increased transport of Fatty Acids, Nonesterified]] (PMID 15172182)
- INS1 protein inhibits the reaction [Epinephrine results in increased transport of Fatty Acids, Nonesterified] (PMID 15172182)
- Wortmannin inhibits the reaction [INS1 protein inhibits the reaction [Epinephrine results in increased transport of Fatty Acids, Nonesterified]] (PMID 15172182)
- ITGB1 results in increased susceptibility to Epinephrine (PMID 14984413)
- 2-(2-amino-3-methoxyphenyl)-4H-1-benzopyran-4-one inhibits the reaction [Epinephrine results in increased phosphorylation of MAPK1 protein] (PMID 17680988)
- 2-(2-amino-3-methoxyphenyl)-4H-1-benzopyran-4-one inhibits the reaction [Epinephrine results in increased phosphorylation of MAPK3 protein] (PMID 17680988)
- [Epinephrine co-treated with Xanthine co-treated with XDH] affects the expression of MYL2 protein (PMID 19464573)
- Epinephrine promotes the reaction [[Xanthine co-treated with XDH protein] results in increased activity of [RELA protein binds to NFKB1 protein]] (PMID 19135123)
- Epinephrine results in increased activity of [RELA protein binds to NFKB1 protein] (PMID 19135123)
- [Epinephrine co-treated with Xanthine co-treated with XDH] results in increased expression of PHB1 protein (PMID 19464573)
- [Epinephrine co-treated with Xanthine co-treated with XDH] results in decreased expression of PKM protein (PMID 19464573)
- [Epinephrine co-treated with Xanthine co-treated with XDH] results in decreased expression of PPP2R1A protein (PMID 19464573)
- [Epinephrine co-treated with Xanthine co-treated with XDH] results in decreased expression of PRDX6 protein (PMID 19464573)
- PRKCE protein affects the susceptibility to Epinephrine (PMID 11454025)
- Epinephrine inhibits the reaction [SCT protein results in increased abundance of Cyclic AMP] (PMID 6312992)
- [Corticosterone results in decreased activity of SLC22A3 protein] inhibits the reaction [Epinephrine results in increased abundance of Epinephrine metabolite] (PMID 19053318)
- [Corticosterone results in decreased activity of SLC22A3 protein] which results in decreased abundance of Epinephrine (PMID 19053318)
- [Epinephrine co-treated with Xanthine co-treated with XDH] results in increased expression of SOD1 protein (PMID 19464573)
- [Epinephrine co-treated with Xanthine co-treated with XDH] results in decreased expression of SOD2 protein (PMID 19464573)
- [Clonidine results in increased expression of TH protein] which results in increased abundance of Epinephrine (PMID 19067675)
- [Epinephrine co-treated with Xanthine co-treated with XDH] results in increased expression of VDAC1 protein (PMID 19464573)

Effects on cell and tissue processes:
- 2-(4-morpholinyl)-8-phenyl-4H-1-benzopyran-4-one inhibits the reaction [Epinephrine results in increased activation of protein kinase B activity], in PC12 Cells (PMID 17680988)
- Epinephrine results in increased activation of protein kinase B activity, in PC12 Cells (PMID 17680988)
- Epinephrine results in increased apoptotic chromosome condensation, in Myocytes, Cardiac, Cell Nucleus (PMID 29233027)
- Tadalafil inhibits the reaction [Epinephrine results in increased apoptotic chromosome condensation], in Myocytes, Cardiac, Cell Nucleus (PMID 29233027)
- Epinephrine inhibits the reaction [Staurosporine results in increased apoptotic DNA fragmentation], in Heart Ventricles, Myocytes, Cardiac, Cells, Cultured (PMID 11093795)
- Epinephrine results in increased apoptotic DNA fragmentation, in Heart Ventricles, Myocytes, Cardiac, Cells, Cultured (PMID 11093795)
- Genistein inhibits the reaction [Epinephrine inhibits the reaction [Staurosporine results in increased apoptotic DNA fragmentation]], in Heart Ventricles, Myocytes, Cardiac, Cells, Cultured (PMID 11093795)
- Epinephrine inhibits the reaction [Staurosporine results in increased apoptotic process], in Heart Ventricles, Myocytes, Cardiac, Cells, Cultured (PMID 11093795)
- Epinephrine results in increased apoptotic process, in Heart Ventricles, Myocytes, Cardiac, Cells, Cultured (PMID 11093795)
- Genistein inhibits the reaction [Epinephrine inhibits the reaction [Staurosporine results in increased apoptotic process]], in Heart Ventricles, Myocytes, Cardiac, Cells, Cultured (PMID 11093795)
- Epinephrine results in decreased cell population proliferation, in Colon (PMID 407708)
- [Aconitine affects epinephrine metabolic process] which results in increased abundance of Epinephrine, in Heart (PMID 33236894)
- [Air Pollutants, Occupational results in increased epinephrine metabolic process] which affects the abundance of Epinephrine, in Corpus Striatum (PMID 33141058)
- [Air Pollutants, Occupational results in increased epinephrine metabolic process] which results in decreased abundance of Epinephrine, in Cerebellum (PMID 33141058)
- [Air Pollutants, Occupational results in increased epinephrine metabolic process] which results in increased abundance of Epinephrine, in Olfactory Bulb (PMID 33141058)
- [Air Pollutants, Occupational results in increased epinephrine metabolic process] which results in increased abundance of Epinephrine, in Hippocampus (PMID 33141058)
- [Ozone affects epinephrine metabolic process] which results in increased abundance of Epinephrine, in Plasma (PMID 34051339)
- [Epinephrine co-treated with Glucose] results in increased fatty acid catabolic process, in Adipose Tissue (PMID 11319642)
- [[Epinephrine co-treated with Glucose] results in increased fatty acid catabolic process] which results in increased secretion of Fatty Acids, Nonesterified, in Adipose Tissue (PMID 11319642)
- Epinephrine results in increased fatty acid catabolic process, in Adipose Tissue (PMID 11319642)
- [Epinephrine results in increased fatty acid catabolic process] which results in increased secretion of Fatty Acids, Nonesterified, in Adipose Tissue (PMID 11319642)
- Sodium Glutamate inhibits the reaction [[Epinephrine co-treated with Glucose] results in increased fatty acid catabolic process], in Adipose Tissue (PMID 11319642)
- Sodium Glutamate inhibits the reaction [[[Epinephrine co-treated with Glucose] results in increased fatty acid catabolic process] which results in increased secretion of Fatty Acids, Nonesterified], in Adipose Tissue (PMID 11319642)
- Sodium Glutamate inhibits the reaction [Epinephrine results in increased fatty acid catabolic process], in Adipose Tissue (PMID 11319642)
- Sodium Glutamate inhibits the reaction [[Epinephrine results in increased fatty acid catabolic process] which results in increased secretion of Fatty Acids, Nonesterified], in Adipose Tissue (PMID 11319642)
- Dihydroergotamine inhibits the reaction [Epinephrine results in increased gluconeogenesis], in Liver (PMID 165683)
- Epinephrine results in increased gluconeogenesis, in Liver (PMID 165683)
- Phentolamine inhibits the reaction [Epinephrine results in increased gluconeogenesis], in Liver (PMID 165683)
- Epinephrine affects glutathione metabolic process, in Serum (PMID 29233027)
- [Epinephrine affects glutathione metabolic process] which results in decreased abundance of Glutathione, in Serum (PMID 29233027)
- Tadalafil inhibits the reaction [[Epinephrine affects glutathione metabolic process] which results in decreased abundance of Glutathione], in Serum (PMID 29233027)
- Vardenafil Dihydrochloride inhibits the reaction [[Epinephrine affects glutathione metabolic process] which results in decreased abundance of Glutathione], in Serum (PMID 29233027)
- [Epinephrine co-treated with Glucose] results in increased glycerol biosynthetic process, in Adipose Tissue (PMID 11319642)
- [[Epinephrine co-treated with Glucose] results in increased glycerol biosynthetic process] which results in increased secretion of Glycerol, in Adipose Tissue (PMID 11319642)
- [Epinephrine co-treated with Sodium Glutamate] results in increased glycerol biosynthetic process, in Adipose Tissue (PMID 11319642)
- [[Epinephrine co-treated with Sodium Glutamate] results in increased glycerol biosynthetic process] which results in increased secretion of Glycerol, in Adipose Tissue (PMID 11319642)
- Epinephrine results in increased glycerol biosynthetic process, in Adipose Tissue (PMID 11319642)
- [Epinephrine results in increased glycerol biosynthetic process] which results in increased secretion of Glycerol, in Adipose Tissue (PMID 11319642)
- 16,16-Dimethylprostaglandin E2 inhibits the reaction [[Epinephrine co-treated with Glucagon] results in increased glycogen catabolic process], in Hepatocytes, Cells, Cultured (PMID 3238002)
- 16,16-Dimethylprostaglandin E2 inhibits the reaction [[Epinephrine co-treated with Isoproterenol] results in increased glycogen catabolic process], in Hepatocytes, Cells, Cultured (PMID 3238002)
- 16,16-Dimethylprostaglandin E2 inhibits the reaction [[Epinephrine co-treated with Propranolol] results in increased glycogen catabolic process], in Hepatocytes, Cells, Cultured (PMID 3238002)
